3-(5-(4-(cyclopentyloxy)-2-hydroxybenzoyl)-2-((3-hydroxy-1,2-benzisoxazol-6-yl)methoxy)phenyl)propionic acid
Homo sapiens, Comparative Toxicogenomics Database, MeSH C568912

3-(5-(4-(cyclopentyloxy)-2-hydroxybenzoyl)-2-((3-hydroxy-1,2-benzisoxazol-6-yl)methoxy)phenyl)propionic acid results in increased cleavage of protein:
- CASP3, CASP7, PARP1 (PMID 37657595)

3-(5-(4-(cyclopentyloxy)-2-hydroxybenzoyl)-2-((3-hydroxy-1,2-benzisoxazol-6-yl)methoxy)phenyl)propionic acid results in decreased expression of mRNA:
- IRF4, JUNB, MYC (PMID 37657595)

3-(5-(4-(cyclopentyloxy)-2-hydroxybenzoyl)-2-((3-hydroxy-1,2-benzisoxazol-6-yl)methoxy)phenyl)propionic acid results in decreased expression of protein:
- IRF4, JUNB, MYC (PMID 37657595)

Interactions in context:
- 3-(5-(4-(cyclopentyloxy)-2-hydroxybenzoyl)-2-((3-hydroxy-1,2-benzisoxazol-6-yl)methoxy)phenyl)propionic acid promotes the reaction [Bortezomib results in decreased expression of IRF4 protein] (PMID 37657595)
- Bortezomib promotes the reaction [3-(5-(4-(cyclopentyloxy)-2-hydroxybenzoyl)-2-((3-hydroxy-1,2-benzisoxazol-6-yl)methoxy)phenyl)propionic acid results in decreased expression of IRF4 protein] (PMID 37657595)
- 3-(5-(4-(cyclopentyloxy)-2-hydroxybenzoyl)-2-((3-hydroxy-1,2-benzisoxazol-6-yl)methoxy)phenyl)propionic acid promotes the reaction [Bortezomib results in decreased expression of JUNB protein] (PMID 37657595)
- Bortezomib promotes the reaction [3-(5-(4-(cyclopentyloxy)-2-hydroxybenzoyl)-2-((3-hydroxy-1,2-benzisoxazol-6-yl)methoxy)phenyl)propionic acid results in decreased expression of JUNB protein] (PMID 37657595)

Effects on cell and tissue processes:
- [3-(5-(4-(cyclopentyloxy)-2-hydroxybenzoyl)-2-((3-hydroxy-1,2-benzisoxazol-6-yl)methoxy)phenyl)propionic acid affects the susceptibility to Bortezomib] which results in increased apoptotic process, in B-Lymphocytes, Cell Line, Tumor (PMID 37657595)
- 3-(5-(4-(cyclopentyloxy)-2-hydroxybenzoyl)-2-((3-hydroxy-1,2-benzisoxazol-6-yl)methoxy)phenyl)propionic acid promotes the reaction [Bortezomib results in increased apoptotic process], in B-Lymphocytes, Cell Line, Tumor (PMID 37657595)
- 3-(5-(4-(cyclopentyloxy)-2-hydroxybenzoyl)-2-((3-hydroxy-1,2-benzisoxazol-6-yl)methoxy)phenyl)propionic acid results in increased apoptotic process, in B-Lymphocytes, Cell Line, Tumor (PMID 37657595)
- 3-(5-(4-(cyclopentyloxy)-2-hydroxybenzoyl)-2-((3-hydroxy-1,2-benzisoxazol-6-yl)methoxy)phenyl)propionic acid results in increased apoptotic process, in Blood, Tumor Cells, Cultured (PMID 37657595)
- Bortezomib promotes the reaction [3-(5-(4-(cyclopentyloxy)-2-hydroxybenzoyl)-2-((3-hydroxy-1,2-benzisoxazol-6-yl)methoxy)phenyl)propionic acid results in increased apoptotic process], in B-Lymphocytes, Cell Line, Tumor (PMID 37657595)
- quinoline-val-asp(OMe)-CH2-OPH inhibits the reaction [3-(5-(4-(cyclopentyloxy)-2-hydroxybenzoyl)-2-((3-hydroxy-1,2-benzisoxazol-6-yl)methoxy)phenyl)propionic acid results in increased apoptotic process], in B-Lymphocytes, Cell Line, Tumor (PMID 37657595)
- [3-(5-(4-(cyclopentyloxy)-2-hydroxybenzoyl)-2-((3-hydroxy-1,2-benzisoxazol-6-yl)methoxy)phenyl)propionic acid affects the susceptibility to Bortezomib] which results in decreased cellular metabolic process, in B-Lymphocytes, Cell Line, Tumor (PMID 37657595)
- 3-(5-(4-(cyclopentyloxy)-2-hydroxybenzoyl)-2-((3-hydroxy-1,2-benzisoxazol-6-yl)methoxy)phenyl)propionic acid promotes the reaction [Bortezomib results in decreased cellular metabolic process], in B-Lymphocytes, Cell Line, Tumor (PMID 37657595)
- 3-(5-(4-(cyclopentyloxy)-2-hydroxybenzoyl)-2-((3-hydroxy-1,2-benzisoxazol-6-yl)methoxy)phenyl)propionic acid results in decreased cellular metabolic process, in B-Lymphocytes, Cell Line, Tumor (PMID 37657595)
- 3-(5-(4-(cyclopentyloxy)-2-hydroxybenzoyl)-2-((3-hydroxy-1,2-benzisoxazol-6-yl)methoxy)phenyl)propionic acid results in decreased cellular metabolic process, in Blood, Tumor Cells, Cultured (PMID 37657595)
- Bortezomib promotes the reaction [3-(5-(4-(cyclopentyloxy)-2-hydroxybenzoyl)-2-((3-hydroxy-1,2-benzisoxazol-6-yl)methoxy)phenyl)propionic acid results in decreased cellular metabolic process], in B-Lymphocytes, Cell Line, Tumor (PMID 37657595)
- [3-(5-(4-(cyclopentyloxy)-2-hydroxybenzoyl)-2-((3-hydroxy-1,2-benzisoxazol-6-yl)methoxy)phenyl)propionic acid affects mitotic cell cycle process] which results in increased G0 to G1 transition, in B-Lymphocytes, Cell Line, Tumor (PMID 37657595)
- 3-(5-(4-(cyclopentyloxy)-2-hydroxybenzoyl)-2-((3-hydroxy-1,2-benzisoxazol-6-yl)methoxy)phenyl)propionic acid affects mitotic cell cycle process, in B-Lymphocytes, Cell Line, Tumor (PMID 37657595)
